PRODH2 (proline dehydrogenase (oxidase) 2)
Signalling relations curated in SPIKE. Organism: Homo sapiens.

Upstream: ATM regulates (effect not stated) PRODH2 by phosphorylation [Matsuoka 2007, PMID 17525332]